ramB regulon
Corynebacterium glutamicum ATCC 13032, Abasy Atlas

Regulator gene: cg0444

Activated targets (34):
- prpB2 (cg0760), methylisocitric acid lyase: weak evidence
- clpB (cg3079), ATP-dependent protease: weak evidence
- rnc (cg2273), ribonuclease III: weak evidence
- hemH (cg1734), ferrochelatase: weak evidence
- nadA (cg1216), quinolinate synthetase: weak evidence
- cg1628: weak evidence
- prpC2 (cg0762), citrate synthase: weak evidence
- cg0830, membrane protein: weak evidence
- cg0839, hypothetical protein: weak evidence
- cg0807, hypothetical protein: weak evidence
- cysD (cg3115), sulfate adenylyltransferase subunit 2: weak evidence
- cysN (cg3114), Sulfate adenyltransferase subunit 1: weak evidence
- cysI (cg3118), sulfite reductase (hemoprotein): weak evidence
- cg0806, hypothetical protein: weak evidence
- cysJ (cg3119), sulfite reductase (flavoprotein): weak evidence
- cysY (cg3113), hypothetical protein: weak evidence
- cysZ (cg3112), permease: weak evidence
- cg2675, ABC transporter ATPase: weak evidence
- cg2677, ABC-type dipeptide/oligopeptide/nickel transport system, permease component: weak evidence
- cg2676, ABC-type dipeptide/oligopeptide/nickel transport systems, permease component: weak evidence
- cg2678, ABC-type dipeptide/oligopeptide/nickel transport systems, component: weak evidence
- cg3117: weak evidence
- cg3116, phosphoadenosine-phosphosulfate reductase: weak evidence
- ahpD (cg2674), alkylhydroperoxidase: weak evidence
- nrtR (cg1218), ADP-ribose pyrophosphatase: weak evidence
- cg0781, membrane protein: weak evidence
- cg0706: weak evidence
- prpD2 (cg0759), propionate catabolism protein prpD: weak evidence
- aceE (cg2466), pyruvate dehydrogenase subunit E1: strong evidence
- cg3399, major facilitator superfamily permease: weak evidence
- cg3411, copper chaperone: weak evidence
- ssuA (cg1380), aliphatic sulfonate binding protein: weak evidence
- ssuB (cg1379), aliphatic sulfonate ABC transporter ATP-binding protein: weak evidence
- cg1214, cysteine sulfinate desulfinase/cysteine desulfurase: weak evidence

Repressed targets (74):
- cg0697, hypothetical protein: weak evidence
- rsmA (cg1038), dimethyladenosine transferase: weak evidence
- cg1167, hypothetical protein: weak evidence
- cg0791, pyruvate carboxylase: strong evidence
- rpf2 (cg1037), hypothetical protein: strong evidence
- pta (cg3048), phosphotransacetylase: strong evidence
- cg0053, IRON-siderophore uptake system ATP-bindin: weak evidence
- cg0052: weak evidence
- cg0054, iron-chelator utilization protein: weak evidence
- cg0763, malate/L-lactate dehydrogenase: weak evidence
- cg0767, hypothetical protein: weak evidence
- cg0769: weak evidence
- cg0768, ABC-type cobalamin/Fe3+-siderophores transport system, ATPase component: weak evidence
- cg0448, hypothetical protein: weak evidence
- cg1041, pyridoxal/pyridoxine/pyridoxamine kinase: weak evidence
- cg1040, ABC transporter ATPase: weak evidence
- gluB (cg2137), glutamate binding protein: weak evidence
- ald (cg3096), aldehyde dehydrogenase: strong evidence
- cg0446, succinate dehydrogenase flavoprotein subunit: weak evidence
- cg0447, succinate dehydrogenase/fumarate reductase iron-sulfur subunit: weak evidence
- ptsS (cg2925), enzyme II sucrose protein: strong evidence
- ptsM (cg1537), glucose-specific enzyme II BC component of PTS: strong evidence
- cg2833, O-acetylserine (Thiol)-lyase: weak evidence
- cg1436, acetolactate synthase 3 regulatory subunit: weak evidence
- cg2234: weak evidence
- cg2528, type-B carboxylesterase/lipase: weak evidence
- hemQ (cg2079), hypothetical protein: weak evidence
- cg2320, transcriptional regulator: weak evidence
- cg1081: weak evidence
- birA (cg0814), biotin--protein ligase: weak evidence
- cg2840, butyryl-COA:acetate coenzyme A transferase: weak evidence
- cg3335, malic enzyme: strong evidence
- cg1701, homocysteine methyltransferase: weak evidence
- metN (cg0736), ABC-type transporter ATPase component: weak evidence
- ctaE (cg2406), cytochrome c oxidase subunit 3: weak evidence
- ramB (cg0444), MerR family transcriptional regulator: strong evidence
- cg2743, fatty acid synthase: weak evidence
- gltA (cg0949), type II citrate synthase: strong evidence
- ispE (cg1039), 4-diphosphocytidyl-2-C-methyl-D-erythritol kinase: weak evidence
- cg0735: weak evidence
- glcB (cg2559), malate synthase G: strong evidence
- cg0957, fatty acid synthase: weak evidence
- cg0952, hypothetical protein: strong evidence
- cg0953, Na+/proline symporter: strong evidence
- cg0951, acetyl-coenzyme A carboxylase carboxyl transferase: weak evidence
- fba (cg3068), fructose-bisphosphate aldolase: weak evidence
- cg1087: weak evidence
- cg0844: weak evidence
- cg1085: weak evidence
- cg1082, hypothetical protein: weak evidence
- cg1247, hypothetical protein: weak evidence
- cg1246, hypothetical protein: weak evidence
- cg2080, hypothetical protein: weak evidence
- cg0948, phosphoserine aminotransferase: weak evidence
- cg2766, MarR family transcriptional regulator: weak evidence
- pckG (cg3169), phosphoenolpyruvate carboxykinase: weak evidence
- cg1906: weak evidence
- cg1907: weak evidence
- sdhC (cg0445), succinate dehydrogenase Cd: weak evidence
- cg1268, glycosyl transferase: strong evidence
- cg3372, hypothetical protein: weak evidence
- aceA (cg2560), isocitrate lyase: strong evidence
- cg3374: weak evidence
- adhA (cg3107), Zn-dependent alcohol dehydrogenase: strong evidence
- cg0378, phage-associated protein: weak evidence
- ackA (cg3047), acetate kinase: strong evidence
- cgtS10 (cg1083), two component sensor kinase: weak evidence
- pyrR (cg1817), bifunctional pyrimidine regulatory protein PyrR uracil phosphoribosyltransferase: weak evidence
- glxR (cg0350), CRP/FNR family transcriptional regulator: strong evidence
- pyrC (cg1815), dihydroorotase: weak evidence
- pyrB (cg1816), aspartate carbamoyltransferase: weak evidence
- cg0770: weak evidence
- sucC (cg2837), succinyl-CoA synthetase subunit beta: weak evidence
- sucD (cg2836), succinyl-CoA synthetase subunit alpha: weak evidence

Targets with both effects (19):
- cg2430: weak evidence
- cg0826, hypothetical protein: weak evidence
- cg0822: weak evidence
- cg0820, phosphoribosylaminoimidazole carboxylase catalytic subunit: weak evidence
- cg0821, hypothetical protein: weak evidence
- cg0835, ABC-type sugar transport systems, ATPase component: weak evidence
- cg0833: weak evidence
- cg0832, ABC transporter membrane protein: weak evidence
- metQ (cg0737), ABC-type transport system, lipoprotein component: weak evidence
- cg0809, Maf-like protein: weak evidence
- metY (cg0755), O-acetylhomoserine aminocarboxypropyltransferase: weak evidence
- cg0083, mononucleotide transporter: weak evidence
- cg0816, phosphoribosylaminoimidazole carboxylase ATPase subunit: weak evidence
- cg0811, acetyl/propionyl CoA carboxylase subunit beta: weak evidence
- cg0810, hypothetical protein: weak evidence
- fabG (cg0825), 3-ketoacyl-ACP reductase: weak evidence
- cg2893, major facilitator superfamily permease: weak evidence
- thtR (cg0803), thiosulfate sulfurtransferase: weak evidence
- cg1215, nicotinate-nucleotide pyrophosphorylase: weak evidence
